MNXR170577: reaction in the MetaNetX namespace

Reaction: UDP + all-trans-5,6-epoxyretinoyl-1-O-(beta-D-glucuronate) = UDP-alpha-D-glucuronate + all-trans-5,6-epoxyretinoate
Mass and charge balanced.
Compounds:
- UDP (MNXM1102128; chebi:58223), C9H11N2O12P2, charge -3, SMILES O=C1C=CN([C@@H]2O[C@H](COP(=O)([O-])OP(=O)([O-])[O-])[C@@H](O)[C@H]2O)C(=O)N1
- all-trans-5,6-epoxyretinoyl-1-O-(beta-D-glucuronate) (MNXM745727; chebi:139184), C26H35O9, charge -1, SMILES CC(/C=C/C12OC1(C)CCCC2(C)C)=C\C=C\C(C)=C\C(=O)O[C@@H]1O[C@H](C(=O)[O-])[C@@H](O)[C@H](O)[C@H]1O
- UDP-alpha-D-glucuronate (MNXM1104890; chebi:58052), C15H19N2O18P2, charge -3, SMILES O=C1C=CN([C@@H]2O[C@H](COP(=O)([O-])OP(=O)([O-])O[C@H]3O[C@H](C(=O)[O-])[C@@H](O)[C@H](O)[C@H]3O)[C@@H](O)[C@H]2O)C(=O)N1
- all-trans-5,6-epoxyretinoate (MNXM726414; chebi:139183), C20H27O3, charge -1, SMILES CC(/C=C/C12OC1(C)CCCC2(C)C)=C\C=C\C(C)=C\C(=O)[O-]

The same reaction in each source database:
- Rhea 55780: all-trans-5,6-epoxyretinoate + UDP-alpha-D-glucuronate = all-trans-5,6-epoxyretinoyl-1-O-(beta-D-glucuronate) + UDP
